Increase, Cell injury/death leads to Necrotic Tissue
Key event relationship 1830, AOP-Wiki
Upstream event: Increase, Cell injury/death
Downstream event: Necrotic Tissue

Part of:
- Mitochondrial complex inhibition leading to liver injury (AOP 273)
- IKK complex inhibition leading to liver injury (AOP 278)

Description:
Cell death can help the maintenance of the organ, for example by avoiding cancer. However, in the KER, cell death will lead to necrotic tissue. If too many cells die, the tissue will fall apart.
There are several types of necrotic tissue caused by cell death:
Apoptosis (individual cell necrosis), spotty and focal necrosis, zonal necrosis confluent necrosis. Every type can have a different underlying disease. All types can occur by drug induced liver injury.(Krishna 2017).

Biological plausibility:
It has been well established that cell death can lead to necrotic tissue.
Reviews:
(Guicciardi et al. 2013): Apoptosis and necrosis in the liver.
(Luedde et al. 2014): Cell death in liver disease.

References:
Krishna, M., 2017. Patterns of Necrosis in Liver Disease. , 10(2), pp.53–56.
Guicciardi, M.E. et al., 2013. Apoptosis and Necrosis in the Liver. Comprehensive Physiology, 3(2), pp.977–1010. Available at: http://www.pubmedcentral.nih.gov/articlerender.fcgi?artid=3867948&tool=pmcentrez&rendertype=abstract.
Luedde, T., Kaplowitz, N. & Schwabe, R.F., 2014. Cell Death and Cell Death Responses in Liver Disease: Mechanisms and Clinical Relevance. Gastroenterology., 14(11), pp.871–882.